L-tryptophan biosynthesis in Rhodopseudomonas palustris (strain TIE-1)

Class: Amino-acid biosynthesis

Sub-pathway: L-tryptophan from chorismate
Step 2 of 5: Anthranilate phosphoribosyltransferase, gene trpD (Rpal_3235), UniProt B3Q6M8, EC 2.4.2.18
  N-(5-phospho-beta-D-ribosyl)anthranilate + diphosphate = 5-phospho-alpha-D-ribose 1-diphosphate + anthranilate [RHEA:11768]
  Cofactors: Mg(2+)
  Function: Catalyzes the transfer of the phosphoribosyl group of 5-phosphorylribose-1-pyrophosphate (PRPP) to anthranilate to yield N-(5'-phosphoribosyl)-anthranilate (PRA).
  Evidence for the pathway: by sequence model
Step 3 of 5: N-(5'-phosphoribosyl)anthranilate isomerase, gene trpF (Rpal_0071), UniProt B3Q604, EC 5.3.1.24
  N-(5-phospho-beta-D-ribosyl)anthranilate = 1-(2-carboxyphenylamino)-1-deoxy-D-ribulose 5-phosphate [RHEA:21540]
  Evidence for the pathway: by sequence model
Step 4 of 5: Indole-3-glycerol phosphate synthase, gene trpC (Rpal_3236), UniProt B3Q6M9, EC 4.1.1.48
  1-(2-carboxyphenylamino)-1-deoxy-D-ribulose 5-phosphate + H(+) = (1S,2R)-1-C-(indol-3-yl)glycerol 3-phosphate + CO2 + H2O [RHEA:23476]
  Evidence for the pathway: by sequence model
Step 5 of 5: Tryptophan synthase alpha chain, gene trpA (Rpal_0073), UniProt B3Q606, EC 4.2.1.20
  (1S,2R)-1-C-(indol-3-yl)glycerol 3-phosphate + L-serine = D-glyceraldehyde 3-phosphate + L-tryptophan + H2O [RHEA:10532]
  Evidence for the pathway: by sequence model
Step 5 of 5: Tryptophan synthase beta chain, gene trpB (Rpal_0072), UniProt B3Q605, EC 4.2.1.20
  (1S,2R)-1-C-(indol-3-yl)glycerol 3-phosphate + L-serine = D-glyceraldehyde 3-phosphate + L-tryptophan + H2O [RHEA:10532]
  Cofactors: pyridoxal 5'-phosphate
  Function: The beta subunit is responsible for the synthesis of L-tryptophan from indole and L-serine.
  Evidence for the pathway: by sequence model
